HLA-L (Homo sapiens): relations recorded in Comparative Toxicogenomics Database

HLA-L is affected by N,N-diethyl-m-toluamide [PMID 28991164]; all-trans-retinoic acid [PMID 33167477]; aristolochic acid A [PMID 33212167]; benzo[a]pyrene [PMID 27901495]; fipronil [PMID 28991164]; pesticide [PMID 30248838].